N-acetylneuraminate degradation in Corynebacterium aurimucosum (strain ATCC 700975 / DSM 44827 / CIP 107346 / CN-1) (Corynebacterium nigricans)

Class: Amino-sugar metabolism

Sub-pathway: D-fructose 6-phosphate from N-acetylneuraminate
Step 5 of 5: Glucosamine-6-phosphate deaminase, gene nagB (cauri_0238), UniProt C3PJW6, EC 3.5.99.6
  alpha-D-glucosamine 6-phosphate + H2O = beta-D-fructose 6-phosphate + NH4(+) [RHEA:12172]
  Evidence for the pathway: by sequence model
